N-(piperidin-1-yl)-1-(2,4-dichlorophenyl)-1,4-dihydro-6-methylindeno(1,2-c)pyrazole-3-carboxamide
Mus musculus, Comparative Toxicogenomics Database, MeSH C553580

Interactions in context:
- N-(piperidin-1-yl)-1-(2,4-dichlorophenyl)-1,4-dihydro-6-methylindeno(1,2-c)pyrazole-3-carboxamide binds to and results in increased activity of CNR2 protein (PMID 27194477)

Effects on cell and tissue processes:
- [N-(piperidin-1-yl)-1-(2,4-dichlorophenyl)-1,4-dihydro-6-methylindeno(1,2-c)pyrazole-3-carboxamide binds to and results in increased activity of CNR2 protein] inhibits the reaction [Colforsin results in increased activation of adenylate cyclase activity], in HEK293 Cells (PMID 27194477)
- [N-(piperidin-1-yl)-1-(2,4-dichlorophenyl)-1,4-dihydro-6-methylindeno(1,2-c)pyrazole-3-carboxamide binds to and results in increased activity of CNR2 protein] inhibits the reaction [[Colforsin results in increased activation of adenylate cyclase activity] which results in increased abundance of Cyclic AMP], in HEK293 Cells (PMID 27194477)
- [N-(piperidin-1-yl)-1-(2,4-dichlorophenyl)-1,4-dihydro-6-methylindeno(1,2-c)pyrazole-3-carboxamide binds to and results in increased activity of CNR2 protein] which results in increased adenylate cyclase-inhibiting G protein-coupled acetylcholine receptor signaling pathway, in HEK293 Cells (PMID 27194477)
- [N-(piperidin-1-yl)-1-(2,4-dichlorophenyl)-1,4-dihydro-6-methylindeno(1,2-c)pyrazole-3-carboxamide co-treated with Morphine] results in decreased behavioral response to formalin induced pain, in Foot (PMID 31218677)
- N-(piperidin-1-yl)-1-(2,4-dichlorophenyl)-1,4-dihydro-6-methylindeno(1,2-c)pyrazole-3-carboxamide results in decreased behavioral response to formalin induced pain, in Foot (PMID 31218677)
- iodopravadoline inhibits the reaction [[N-(piperidin-1-yl)-1-(2,4-dichlorophenyl)-1,4-dihydro-6-methylindeno(1,2-c)pyrazole-3-carboxamide results in increased glucose import] which results in increased import of Deoxyglucose], in Embryo, Mammalian, Neocortex, Neurons (PMID 26976670)
- iodopravadoline inhibits the reaction [[N-(piperidin-1-yl)-1-(2,4-dichlorophenyl)-1,4-dihydro-6-methylindeno(1,2-c)pyrazole-3-carboxamide results in increased glucose import] which results in increased import of Deoxyglucose], in Embryo, Mammalian, Neocortex, Astrocytes (PMID 26976670)
- N-(piperidin-1-yl)-1-(2,4-dichlorophenyl)-1,4-dihydro-6-methylindeno(1,2-c)pyrazole-3-carboxamide results in increased glucose import, in Hippocampus (PMID 26976670)
- N-(piperidin-1-yl)-1-(2,4-dichlorophenyl)-1,4-dihydro-6-methylindeno(1,2-c)pyrazole-3-carboxamide results in increased glucose import, in Embryo, Mammalian, Neocortex, Neurons (PMID 26976670)
- N-(piperidin-1-yl)-1-(2,4-dichlorophenyl)-1,4-dihydro-6-methylindeno(1,2-c)pyrazole-3-carboxamide results in increased glucose import, in Embryo, Mammalian, Neocortex, Astrocytes (PMID 26976670)
- [N-(piperidin-1-yl)-1-(2,4-dichlorophenyl)-1,4-dihydro-6-methylindeno(1,2-c)pyrazole-3-carboxamide results in increased glucose import] which results in increased import of 2-(N-(7-nitrobenz-2-oxa-1,3-diazol-4-yl)amino)-2-deoxyglucose, in Hippocampus (PMID 26976670)
- [N-(piperidin-1-yl)-1-(2,4-dichlorophenyl)-1,4-dihydro-6-methylindeno(1,2-c)pyrazole-3-carboxamide results in increased glucose import] which results in increased import of Deoxyglucose, in Embryo, Mammalian, Neocortex, Neurons (PMID 26976670)
- [N-(piperidin-1-yl)-1-(2,4-dichlorophenyl)-1,4-dihydro-6-methylindeno(1,2-c)pyrazole-3-carboxamide results in increased glucose import] which results in increased import of Deoxyglucose, in Embryo, Mammalian, Neocortex, Astrocytes (PMID 26976670)
